Glutaredoxin-2, mitochondrial (gene GLRX2, UniProt Q32L67, BMDBP01944)

Organism: Bos taurus
Type: enzyme
General function: Posttranslational modification, protein turnover, chaperones
Specific function: Glutathione-dependent oxidoreductase that facilitates the maintenance of mitochondrial redox homeostasis upon induction of apoptosis by oxidative stress. Involved in response to hydrogen peroxide and regulation of apoptosis caused by oxidative stress. Acts as a very efficient catalyst of monothiol reactions because of its high affinity for protein glutathione-mixed disulfides. Can receive electrons not only from glutathione (GSH), but also from thioredoxin reductase supporting both monothiol and dithiol reactions. Efficiently catalyzes both glutathionylation and deglutathionylation of mitochondrial complex I, which in turn regulates the superoxide production by the complex. Overexpression decreases the susceptibility to apoptosis and prevents loss of cardiolipin and cytochrome c release (By similarity).

Associated metabolites:
Iron